Organism: Saccharophagus degradans (strain 2-40 / ATCC 43961 / DSM 17024)

Member: Acyl carrier protein, gene acpP (Sde_1630), UniProt Q21K87
  Location: Cytoplasm
  Function: Carrier of the growing fatty acid chain in fatty acid biosynthesis.
  Evidence for the pathway: by sequence model
Member: 3-hydroxydecanoyl-[acyl-carrier-protein] dehydratase, gene fabA (Sde_0999), UniProt Q21M18, EC 4.2.1.59, 5.3.3.14
  a (3R)-hydroxyacyl-[ACP] = a (2E)-enoyl-[ACP] + H2O [RHEA:13097]
  (3R)-hydroxydecanoyl-[ACP] = (2E)-decenoyl-[ACP] + H2O [RHEA:41860]
  (2E)-decenoyl-[ACP] = (3Z)-decenoyl-[ACP] [RHEA:23568]
  Location: Cytoplasm
  Function: Necessary for the introduction of cis unsaturation into fatty acids. Catalyzes the dehydration of (3R)-3-hydroxydecanoyl-ACP to E-(2)-decenoyl-ACP and then its isomerization to Z-(3)-decenoyl-ACP. Can catalyze the dehydratase reaction for beta-hydroxyacyl-ACPs with saturated chain lengths up to 16:0, being most active on intermediate chain length.
  Evidence for the pathway: by sequence model
Member: Enoyl-[acyl-carrier-protein] reductase [NADH], gene fabV (Sde_2625), UniProt Q21HE4, EC 1.3.1.9
  a 2,3-saturated acyl-[ACP] + NAD(+) = a (2E)-enoyl-[ACP] + NADH + H(+) [RHEA:10240]
  Function: Involved in the final reduction of the elongation cycle of fatty acid synthesis (FAS II). Catalyzes the reduction of a carbon-carbon double bond in an enoyl moiety that is covalently linked to an acyl carrier protein (ACP).
  Evidence for the pathway: by sequence model

Pathway: fatty acid biosynthesis (lipid metabolism) in Saccharophagus degradans (strain 2-40 / ATCC 43961 / DSM 17024).
